IDS: innate immunity interactions
Curated in InnateDB. Organism: Homo sapiens.

- EGR1 interacts with IDS (physical association; IDS dna). chromatin immunoprecipitation assay, monocyte, peripheral blood, PMID 19374776
- SP1 interacts with IDS (physical association; IDS dna). chromatin immunoprecipitation assay, monocyte, peripheral blood, PMID 19374776